Pathway figure: Characterization of the Oxazinomycin Biosynthetic Pathway Revealing the Key Role of a Nonheme Iron-Dependent Mono-oxygenase
Paper: Characterization of the Oxazinomycin Biosynthetic Pathway Revealing the Key Role of a Nonheme Iron-Dependent Mono-oxygenase. Daan Ren, et al. J Am Chem Soc. ;144(24):10968-10977. PMC9233086, F8

Caption: Proposed mechanism of OzmD reaction. Chemical derivatization of oxazinomycin (1) with methanolic ammonia leads to the production of pseudouridine (3).
